Relations of Homo sapiens PSMA5 in PhosphoSitePlus, through Pathway Commons

PSMA5 has its phosphorylation controlled by CDK1 [PMID 16964243, 17924679, 18669648, 18691976, 19413330, 19415658 and 24 more].